Target: PCYT1B
Organism: Homo sapiens
Identifier: Q9Y5K3
Protein name: Choline-phosphate cytidylyltransferase B

Regulation collected from pathway and interaction resources:
Signalling regulators without a cited paper, each acts on PCYT1B: RIPK3 [PhosphoPoint]
EPAS1 (Endothelial PAS domain-containing protein 1) regulates transcription of PCYT1B [PAZAR; PMID 20061373]
Binding partners, no direction known: PCYT1A [HINT, HuRI; PMID 33961781]; VKORC1L1 [HINT, HuRI; PMID 33961781]

Intercellular roles and location: intracellular